Sugar-Hormone Cross-Talk in Anthocyanin Biosynthesis
Sugar-Hormone Cross-Talk in Anthocyanin Biosynthesis. Prasanta Kumar Das, et al. Mol Cells. 2012 Dec 31;34(6):501-507. PMC3887831, F1

Schematic representation of the crosstalk between sucrose and hormone signaling pathways in the regulation of the expression of early (EBG) and late (LBG) anthocyanin biosynthesis genes through the activation of the MYB-bHLH-WD40 (MBW) transcription complex and down-regulation of MYBL2 expression. The point(s) of convergence of the photosynthetic electron transport (PET) dependent light, sucrose, CK, and ethylene signaling pathways leading to transcriptional regulation of the MBW complex remain elusive. DELLA-independent GA regulation of PAP1 expression is not shown. The HY5-mediated light signaling pathway directly regulates the expression of EBGs and LBGs at the transcriptional level. Blue and red lines pointing to anthocyanin biosynthesis genes (EBGs and LBGs) and MBW complex represent transcriptional and translational control, respectively.

Candidate Homo sapiens genes, from OCR of the figure and alias matching: TNFSF14, MYBL2, MECR, MYB, ZNF346
